# Vitamin K
KEGG compound C01628

Properties
* Formula: C11H7O2R

Reactions
* Vitamin K + NADH + H+ <=> Reduced Vitamin K + NAD+ (R03643, EC 1.6.5.2)
* Vitamin K + Oxidized dithiothreitol + H2O <=> Vitamin K epoxide + Dithiothreitol (R03645, EC 1.17.4.4)

Pathways
* Biosynthesis of plant secondary metabolites (map01060)

Comment
* Generic compound in reaction hierarchy
* Vitamin K1 (R = phytyl group)
* Vitamin K2 (R = all-trans-polyprenyl group)
* Vitamin K3 (R = H)

Cross-references
* CAS: 12001-79-5
* PubChem: 4778
* ChEBI: 28384
